NCOA7: pathway-derived functional interactions
Reactome functional interaction network. Organism: Homo sapiens.

- NCOA7 is acted on by [expression control] SPI1, ZNF263.
- NCOA7 is functionally linked, without direction, to [same complex, shared input] ESR1.